# (2R,3R)-flavan-3-ol:NAD+ 3,4-oxidoreductase
KEGG reaction R07351

## Equation
(2R,3R)-Flavan-3-ol + 2 NAD+ <=> Anthocyanidin with a 3-hydroxy group + 2 NADH + H+

## Compounds
NAD+ (C00003, C21H28N7O14P2)
NADH (C00004, C21H29N7O14P2)
H+ (C00080, H)
Anthocyanidin with a 3-hydroxy group (C21381, C15H11O2)
(2R,3R)-Flavan-3-ol (C22577, C15H14O2)

## Substrate-product pairs
Anthocyanidin with a 3-hydroxy group / (2R,3R)-Flavan-3-ol (RC01553)

## Enzymes
anthocyanidin reductase [(2R,3R)-flavan-3-ol-forming] (EC 1.3.1.77)

## Orthologs
anthocyanidin reductase (ANR, K08695): Arabidopsis BAN

## Cross-references
RHEA: 11643
